EPHA7
Organism: Homo sapiens
Identifier: Q15375
Protein name: Ephrin type-A receptor 7

Regulation collected from pathway and interaction resources:
- EFNA1 (Ephrin-A1) activates EPHA7 [CellCall, CellChatDB, CellPhoneDB, CellTalkDB, DLRP, EMBRACE, Fantom5, HPMR, HPRD, ICELLNET, Ramilowski2015, SIGNOR, SPIKE, STRING, SignaLink3, Wang, connectomeDB2020, iTALK; PMID 93308638755474, 15114347, 8755474, 9330863, 24003208, 11114742, 9576626, 16189514, 23331499]
- EFNA3 (Ephrin-A3) activates EPHA7 [CellCall, CellChatDB, CellPhoneDB, CellTalkDB, DLRP, EMBRACE, Fantom5, HPMR, HPRD, ICELLNET, Ramilowski2015, SIGNOR, SignaLink3, Wang, connectomeDB2020, iTALK; PMID 933086310366629, 15114347, 10366629, 9330863, 24003208, 11114742, 23331499, 9576626]
- EFNA5 (Ephrin-A5) activates EPHA7 [BioGRID, CellCall, CellChatDB, CellPhoneDB, CellTalkDB, DLRP, EMBRACE, Fantom5, HPRD, ICELLNET, Ramilowski2015, STRING, SignaLink3, Wang, connectomeDB2020, iTALK; PMID 10366629, 15114347, 24003208, 11114742, 18988627, 23331499, 9576626]
- EFNA2 (Ephrin-A2) activates EPHA7 [CellCall, CellChatDB, CellPhoneDB, CellTalkDB, DLRP, EMBRACE, Fantom5, HPMR, ICELLNET, Ramilowski2015, SIGNOR, STRING, SignaLink3, Wang, connectomeDB2020, iTALK; PMID 9330863, 15114347, 24003208, 11114742, 23331499, 9576626]
- EFNA4 (Ephrin-A4) activates EPHA7 [CellCall, CellChatDB, CellPhoneDB, CellTalkDB, DLRP, EMBRACE, Fantom5, HPRD, ICELLNET, Ramilowski2015, SignaLink3, connectomeDB2020, iTALK; PMID 8755474, 15114347, 24003208, 11114742, 23331499, 9576626]
- AFDN (Afadin) acts on EPHA7 [CellTalkDB, Cellinker, DOMINO, Fantom5, HPRD, PDZBase, Ramilowski2015, SPIKE, connectomeDB2020, iTALK; PMID 9707552, 11544254]
- EFNA4-EFNA3 acts on EPHA7 [EMBRACE, Ramilowski2015; PMID 933086310366629]
- WNT5A (Protein Wnt-5a) acts on EPHA7 [CellTalkDB; PMID 32103204]
- HOXA13 (Homeobox protein Hox-A13) induces transcription of EPHA7 [ExTRI, SIGNOR; PMID 16314414, 17304517, 21829694]
- GATA3 (Trans-acting T-cell-specific transcription factor GATA-3) induces transcription of EPHA7 [DoRothEA-A, HTRI, HTRIdb, PAZAR, DoRothEA confidence A; PMID 19559773]
- GSC (Homeobox protein goosecoid) represses transcription of EPHA7 [SIGNOR; PMID 9417125]
- HOXD13 (Homeobox protein Hox-D13) induces transcription of EPHA7 [ExTRI, SIGNOR; PMID 16314414]
- MSX2 (Homeobox protein MSX-2) induces transcription of EPHA7 [ExTRI, NTNU.Curated; PMID 23425387]
- hsa-miR-18a-5p targets the mRNA of EPHA7 [miRTarBase; PMID 33236144]
- hsa-miR-758 targets the mRNA of EPHA7 [miRecords; PMID 21885853]
- Small molecules without a cited paper, each acts on EPHA7: 3081361 [CancerDrugsDB]
- Binding partners, no direction known: EPHA2 [HINT, IntAct; PMID 22036564, 33961781, 35384245]

Intercellular roles and location: adhesion, cell adhesion, cell surface, cell surface ligand, extracellular, intracellular, plasma membrane, plasma membrane transmembrane, receptor, transmembrane, transmembrane predicted
SignaLink pathways: Receptor tyrosine kinase